MNXR173533: 22alpha-hydroxy-campesterol,NADPH:oxygen oxidoreductase (C-23-hydroxylating)

Reaction: (22S)-22-hydroxycampesterol + H(+) + O2 + NADPH = (22R,23R)-22,23-dihydroxycampesterol + NADP(+) + H2O
Mass and charge balanced.
Compounds:
- (22S)-22-hydroxycampesterol (MNXM1371627; chebi:72331), C28H48O2, charge 0, SMILES CC(C)[C@H](C)C[C@H](O)[C@@H](C)[C@H]1CC[C@H]2[C@@H]3CC=C4C[C@@H](O)CC[C@]4(C)[C@H]3CC[C@]12C
- H(+) (MNXM1; mnx:PROTON), H, charge 1, SMILES [H+]
- O2 (MNXM735438; chebi:15379), O2, charge 0, SMILES O=O
- NADPH (MNXM738702; chebi:57783), C21H26N7O17P3, charge -4, SMILES NC(=O)C1=CN([C@@H]2O[C@H](COP(=O)([O-])OP(=O)([O-])OC[C@H]3O[C@@H](N4C=NC5=C4N=CN=C5N)[C@H](OP(=O)([O-])[O-])[C@@H]3O)[C@@H](O)[C@H]2O)C=CC1
- (22R,23R)-22,23-dihydroxycampesterol (MNXM1371988; chebi:80401), C28H48O3, charge 0, SMILES CC(C)[C@H](C)[C@@H](O)[C@H](O)[C@@H](C)[C@H]1CC[C@H]2[C@@H]3CC=C4C[C@@H](O)CC[C@]4(C)[C@H]3CC[C@]12C
- NADP(+) (MNXM5; chebi:58349), C21H25N7O17P3, charge -3, SMILES NC(=O)C1=CC=C[N+]([C@@H]2O[C@H](COP(=O)([O-])OP(=O)([O-])OC[C@H]3O[C@@H](N4C=NC5=C4N=CN=C5N)[C@H](OP(=O)([O-])[O-])[C@@H]3O)[C@@H](O)[C@H]2O)=C1
- H2O (WATER; mnx:WATER), H2O, charge 0, SMILES [H]O[H]
EC numbers: 1.14.13.-; 1.14.13.112 (Transferred entry: 1.14.14.147)

The same reaction in each source database:
- ModelSEED rxn15700 (22alpha-hydroxy-campesterol,NADPH:oxygen oxidoreductase (C-23-hydroxylating); R07786): NADPH + O2 + H+ + 22alpha-Hydroxy-campesterol = H2O + NADP + (22R,23R)-22,23-Dihydroxycampesterol
- ModelSEED rxn21914 (RXN-11529.v; 22alpha-hydroxy-campesterol,NADPH:oxygen oxidoreductase (C-23-hydroxylating)): NADPH + O2 + H+ + 22alpha-Hydroxy-campesterol = H2O + NADP + (22R,23R)-22,23-Dihydroxycampesterol
